Reaction: H+ + NADPH + O2 + Formononetin <-> H2O + NADP+ + 2'-Hydroxyformononetin (SABIO-RK)
Pathways: Biosynthesis of secondary metabolites; Isoflavonoid biosynthesis; Metabolic pathways
KEGG Reaction: R06560
MetaNetX Reaction: MNXR149629

Medicago truncatula: isoflavone 2'-hydroxylase (EC 1.14.14.90), CYP81E7 (Q6WNR0). Source: Regiospecific hydroxylation of isoflavones by cytochrome p450 81E enzymes from Medicago truncatula (PMID 14617078).
  - O2 + Formononetin + NADPH + H+ => 2'-Hydroxyformononetin + H2O + NADP+; rate law Michaelis-Menten; recombinant; pH 8, 25 °C; concentration(unknown compound) 2.7e-07 to 4.7e-07 M, Km(Formononetin) 6.7e-05 M, kcat 0.015 s^-1, concentration(NADPH) 0.002 M, concentration(Formononetin) 0 to 4e-05 M
  - H+ + O2 + Formononetin + NADPH => NADP+ + 2'-Hydroxyformononetin + H2O; rate law Michaelis-Menten; recombinant; pH 8, 25 °C; Km(NADPH) 1.7e-07 M, concentration(Formononetin) 4e-05 M, kcat 0.015 s^-1, concentration(NADPH) 0 to 0.002 M, concentration(unknown compound) 2.7e-07 to 4.7e-07 M